Reaction: D-lysine = (2R,5S)-2,5-diaminohexanoate
Mass and charge balanced.

The same reaction in each source database:
- KEGG: D-Lysine <=> (2R,5S)-2,5-Diaminohexanoate
- MetaCyc: D-lysine => (2R,5S)-2,5-diaminohexanoate
- Rhea: D-lysine = (2R,5S)-2,5-diaminohexanoate
- SABIO-RK: D-Lysine = 2,5-Diaminohexanoate
- ModelSEED: D-Lysine = 2,5-Diaminohexanoate
- ModelSEED: D-Lysine = (2R,5S)-2,5-diaminohexanoate

Names: D-2,6-diaminohexanoic acid 5,6-aminomutase; D-2,6-Diaminohexanoic acid 5,6-aminomutase; D-2,6-diaminohexanoate 5,6-aminomutase; D-alpha-lysine mutase; D-lysine 5,6-aminomutase; R02852; adenosylcobalamin-dependent D-lysine 5,6-aminomutase; lysine 5,6-aminomutase
EC numbers: 5.4.3.3 (lysine 5,6-aminomutase); 5.4.3.4 (Transferred entry: 5.4.3.3)
Source identifiers: KEGG R02852, MetaCyc D-LYSINE-56-AMINOMUTASE-RXN, Rhea 18241, SABIO-RK 2716, ModelSEED rxn02045, ModelSEED rxn46829
MetaNetX MNXR107777
